A KEGG ortholog group

Pathways
  Ribosome (map03010)
  Coronavirus disease - COVID-19 (map05171)

Functional classification
  KEGG Orthology (KO) > Brite Hierarchies > Protein families: genetic information processing > Ribosome
  Ribosome > Ribosomal proteins > Eukaryotes > Small subunit
  Ribosome > Ribosomal proteins > Archaea > Small subunit
  Ribosomal proteins [br01610.html] > Ribosomal proteins in prokaryotes and eukaryotes

Name of this ortholog: small subunit ribosomal protein S4e
KEGG ortholog K02987
Symbol: RP-S4e, RPS4

Genes in model organisms
  Homo sapiens (human): RPS4Y2, RPS4X, RPS4Y1
  Mus musculus (house mouse): Rps4x
  Drosophila melanogaster (fruit fly): RpS4
  Caenorhabditis elegans (nematode): rps-4
  Saccharomyces cerevisiae (budding yeast): RPS4B, RPS4A
  Arabidopsis thaliana (thale cress): AT2G17360, AT5G07090, AT5G58420
  Rattus norvegicus (rat): Rps4x, Rps4x-ps13
  Danio rerio (zebrafish): rps4x
  Schizosaccharomyces pombe (fission yeast): rps402, rps401, rps403
  Oryza sativa japonica (Japanese rice): 4326022, RPS4, 4338571

Cross-references
  COG: COG1471
  GO: 0022627

References
  Vladimirov SN et al. Characterization of the human small-ribosomal-subunit proteins by N-terminal and internal sequencing, and mass spectrometry. Eur J Biochem 239:144-9 (1996) PMID:8706699
  Fisher EM et al. Homologous ribosomal protein genes on the human X and Y chromosomes: escape from X inactivation and possible implications for Turner syndrome. Cell 63:1205-18 (1990) PMID:2124517
